One subsystem of  (BioModels MODEL2408040001), a genome-scale metabolic model of an unnamed organism: 7 reactions and 12 genes.

- ATP + Acetate ⇌ ADP + Acetyl phosphate in the cytoplasm. acetate kinase (EC 2.7.2.1), encoded by SCO5424.
- Acetyl-CoA + Phosphate ⇌ CoA + Acetyl phosphate in the cytoplasm. phosphotransacetylase (EC 2.3.1.8), encoded by SCO5425.
- CoA + ATP + Acetate → Acetyl-CoA + AMP + Diphosphate in the cytoplasm. acetyl-CoA synthetase (EC 6.2.1.1), encoded by SCO3563.
- NAD+ + Ethanol ⇌ H+ + NADH + Acetaldehyde in the cytoplasm. alcohol dehydrogenase (ethanol) (EC 1.1.1.1), encoded by SCO0199 or SCO0259 or SCO5262 or SCO7362.
- NADP+ + Ethanol ⇌ NADPH + H+ + Acetaldehyde in the cytoplasm. alcohol dehydrogenase (ethanol, NADP) (EC 1.1.1.2), encoded by SCO4945 or SCO4271.
- NAD+ + D-Lactate ⇌ H+ + NADH + Pyruvate in the cytoplasm. D-lactate dehydrogenase (EC 1.1.1.28), encoded by SCO2118 or SCO3594.
- Pyruvate + ATP + Bicarbonate → H+ + Oxaloacetate + ADP + Phosphate in the cytoplasm. pyruvate carboxylase (EC 6.4.1.1), encoded by SCO0546.

Subsystem: Pyruvate Metabolism